Organism: Rattus norvegicus
Source: CORUM
Cell line: Brain
Purification: experimental
Reference: PMID 8557845

Subunits (3):
- Gabra5 (gamma-aminobutyric acid type A receptor subunit alpha 5): Gamma-aminobutyric acid receptor subunit alpha-5
- Gabrb3 (gamma-aminobutyric acid type A receptor subunit beta 3): Gamma-aminobutyric acid receptor subunit beta-3
- Gabrg2 (gamma-aminobutyric acid type A receptor subunit gamma 2): Gamma-aminobutyric acid receptor subunit gamma-2

Complex: GABA-A receptor (Gabra5, Gabrb3, Gabrg2)
Functions: GABA-A receptor activity
